salidroside biosynthesis

Organisms with evidence: Rhodiola rosea, Rhodiola sachalinensis
Source: PlantCyc 17.0

Reaction steps:
1. L-tyrosine + H+ => tyramine + CO2 (EC 4.1.1.28, 4.1.1.25; TYROSINE-DECARBOXYLASE-RXN)
   enzyme: tyrosine decarboxylase [Rhodiola rosea], encoded by TyrDC; evidence: PMID 19487048. Note: A cDNA clone was isolated from Rhodiola rosea tissues and sequenced. The gene encodes a tyrosine decarboxylase. Gene expression analysis was carried out in Rhodiola genotypes of high and low yielding for salidroside. The deduced amino acid sequence showed 43 to 73 % similarities with other known tyrosine decarboxylases. The transcripts were expressed in roots and leaves but significantly higher in roots. The studies indicate that this enzyme is involved in the biosynthesis of salidroside.
   enzyme: tyrosine decarboxylase [Papaver somniferum], encoded by TYDC2; evidence: PMID 7929401, 7766394, 12242361. Note: The cDNA encoding a tyrosine/dopa decarboxylase (TYDC2) has been identified in Papaver somniferum and partially characterized. TYDC2 represents a member of two isoform gene subclasses (compare TYDC1) that differ in more than 25% of the amino acid sequence but express a very similar catalytic activity. The molecular function of dopa decarboxylase has been confirmed by recombinant expression of the enzyme in E. coli. Although the dopa decarboxylase is involved in the restricted biosynthesis of isoquinoline alkaloids for certain plant families (see also secologanin and strictosidine biosynthesis) TYDC activities are widely found across the plant kingdom (Facchini et al. 1995 - 7766394). The TYDC2 gene was mostly expressed in stems of Papaver somniferum in contrast to TYDC1 being expressed in roots. TYDC2 accepted both tyrosine and dopa and converted them with equal efficiency to tyramine and dopamine, respectively. However, TYDC2 showed a somewhat lower specific activity than TYDC1 resulting in a lower accumulation of both products when expressed in bacterial cultures.
   enzyme: tyrosine decarboxylase [Rhodiola sachalinensis], encoded by TyrDC
   enzyme: tyrosine decarboxylase [Arabidopsis thaliana], encoded by TYRDC1 (AT4G28680); located in cytoplasm
   enzyme: tyrosine decarboxylase [Papaver somniferum], encoded by TYDC1. Note: Tyrosine/dopa decarboxylase (TYDC) is encoded by a family of 10-15 genes in Opium poppy. Although the genes are differentially expressed in tissue and temporal manners, the catalytic activities of the different isoforms are similar. TYDC1, TYDC2 and TYDC5 expressed in E.coli have specific enzymatic activities towards dopa and tyrosine, whereas tryptophan and phenylalanine are not accepted. In poppy plants, the highest transcripts level and enzyme activities are in mature roots.
2. tyramine + dioxygen + H2O => (4-hydroxyphenyl)acetaldehyde + ammonium + hydrogen peroxide (EC 1.4.3.4; RXN-5821)
   no enzyme is linked to this step in the database
3. H+ + (4-hydroxyphenyl)acetaldehyde + NADH => 4-tyrosol + NAD+ (EC 1.1.1.1; RXN3O-4113)
   no enzyme is linked to this step in the database
4. 4-tyrosol + UDP-α-D-glucose => salidroside + UDP + H+ (EC 2.4.1; RXN-12370)
   enzyme: Glyma.02G104600 [Glycine max], encoded by Glyma.02G104600
   enzyme: tyrosol UDP-glucosyltransferase [Rhodiola sachalinensis], encoded by UGT72B14. Note: A cDNA clone was isolated from MeJa treated root cells of R. sachalinensis. The cDNA was recombinantly expressed and analyzed; the expressed protein has 20% sequence identity with a second clone, UGT74R1. Expression analysis shows the protein to accumulate more abundantly in roots. Where as UGT74R1 was highly expressed in calli and absent in roots. Functional analysis showed UGT74R1 to have bigger activity in salidroside production [PMID 21497865]
   enzyme: enzyme [Lotus japonicus], encoded by Lj1g0022600, Lj4g0008143, Lj4g0013360
   enzyme: Glyma.02G105000 [Glycine max], encoded by Glyma.02G105000
   enzyme: Glyma.07G254700 [Glycine max], encoded by Glyma.07G254700
   enzyme: tyrosol UDP glucosyltransferase [Rhodiola sachalinensis], encoded by UGT73B6. Note: A cDNA clone was isolated from the calli of Rhodiola sachalinensis. The cDNA encoded a protein with 480 amino acid residues with a conserved UDP-glucose-binding domain. This gene occurs as a single copy in the genome of R. sachalinensis. Expression analysis showed that its transcripts accumulated in roots, calli and stems but were absent in leaves. Over expression of this gene showed an increase in the amount of salidroside. This UDP-glucosyltransferase catalyzed the glycosylation of tyrosol to the salidroside [PMID 17333022].
   enzyme: Glyma.02G105200 [Glycine max], encoded by Glyma.02G105200

Genes (13): TyrDC, TYDC2, TYRDC1, TYDC1, Glyma.02G104600, UGT72B14, Lj1g0022600, Glyma.02G105000, Lj4g0008143, Glyma.07G254700, Lj4g0013360, UGT73B6, Glyma.02G105200

Identifier: PWY-6802
Pathway class: Secondary Metabolite Biosynthesis
Expected taxonomic range: Viridiplantae
References: PMID 21374630, 17329834, 21497865, 17333022, 21538102, 15227984

Summary:
salidroside is an important pharmaceutical compound isolated from Rhodiola species. These species are mainly found in alpine regions of Asia and Scandinavia. salidroside is an adaptogen with medicinal properties such as anti-fatigue, anti-senescence and anti-radiation effects. Natural habitats are limiting for its continuous supply and the cultivation of this plant requires 4-5 years, therefore, alternate ways to produce salidroside have been explored using in vitro studies. salidroside is a phenylethanoid glycoside and is derived from phenylalanine or L-tyrosine. Over expression of PAL gene did not increase salidroside production as shown in this study [PMID 18426479]. salidroside production, using Rhodiola sachalinensis hairy roots induced by Agrobacterium rhizogenes gave promising yields. The optimal concentration of the precursors; tyrosol, phenylalanine and L-tyrosine along with elicitor concentration was established in this study [PMID 17329834]. salidroside is mainly found in the roots. The glycosylation of tyrosol is the final step of the biosynthesis of salidroside, the glycosyltransferases responsible for salidroside biosynthesis have been isolated [PMID 21497865] and [PMID 17333022]. The biosynthesis of tyrosol was worked out latter; its precursor was thought to be tyramine, which is synthesized from L-tyrosine. The isolation and over expression of a tyrosine decarboxylase resulted in the increase in tyrosol and salidroside production, indicating its role in the biosynthesis of salidroside [PMID 21538102]. Further, in this study [PMID 15227984] it has been shown that red light promotes salidroside production but decreases the plant biomass.
